# Cyp4a2 (Cytochrome P450 4A2, P20816), Rattus norvegicus

Lipid metabolism enzyme curated in SwissLipids (SLP:000000743). Curated reactions: 4.

1. dodecanoate + O2 + reduced [NADPH—hemoprotein reductase] => 12-hydroxydodecanate + H+ + H2O + oxidized [NADPH—hemoprotein reductase] (RHEA:38948)
2. H+ + tetradecanoate + NADPH + O2 => NADP+ + 14-hydroxytetradecanoate + H2O (RHEA:40204)
3. NADPH + dodecanoate + O2 + H+ => NADP+ + (11R)-hydroxydodecanoate + H2O (RHEA:41725)
4. O2 + H+ + hexadecanoate + NADPH => H2O + 16-hydroxyhexadecanoate + NADP+ (RHEA:40200)